Plasmodium falciparum R2TP complex

Organism: Plasmodium falciparum 3D7
Source: Malaria Parasite Metabolic Pathways (MPMP)

Roles in the map and the genes that fill them:
- Pih1: PF3D7_1235000 (PIH1 domain-containing protein, putative)
- RUVBL1 (EC 3.6.4.12): PF3D7_0809700 (RuvB-like helicase 1)
- RUVBL2 (EC 3.6.4.12): PF3D7_1106000 (RuvB-like helicase 2)
- RUVBL3 (EC 3.6.4.12): PF3D7_1362200 (RuvB-like helicase 3)
- Tah1: PF3D7_1434300 (Hsp70/Hsp90 organizing protein)

Category: Biochemistry > Post-translational - Chaperones and protein structure modifications
